Organism: Mus musculus
Source: TRRUST v2
Content: regulatory links found by sentence-based text mining and checked by hand

Targets, direction not stated (1):
- Cdkn1b (cyclin dependent kinase inhibitor 1B): PMID 18223201

Transcription factor: Cux2 (cut-like homeobox 2)
